Data on one enzyme class from the literature (BRENDA)
Natural substrates and products in Clostridium sp. MSTE9: 4-deoxy-4-sulfo-D-erythrulose + D-glyceraldehyde-3-phosphate -> D-xylulose-5-phosphate + sulfoacetaldehyde [Liu 2021]; 6-deoxy-6-sulfo-D-fructose + D-glyceraldehyde-3-phosphate -> D-xylulose-5-phosphate + 4-deoxy-4-sulfo-D-erythrose [Liu 2021]
Function in Clostridium sp. MSTE9: evolution (in diverse anaerobic bacteria including Firmicutes, Tenericutes, Spirochaetes, and Thermotogae bacteria, a sulfoquinone degradation pathway contains a mutarotase SqvB, an isomerase SqvD, a transketolase SqwGH, a homologue of ribose-5-phosphate isomerase SqwI, a metal-dependent alcohol dehydrogenase SqwF, and a member of the sulfite/sulfonate exporter family SqwE. This suggests a pathway involving isomerization of sulfoquinone to 6-deoxy-6-sulfofructose by SqvD, cleavage of 6-deoxy-6-sulfofructose by SqwGH, reduction of an aldehyde-containing sulfonate by SqwF, followed by export of the sulfonate end-product by SqwE) [Liu 2021]

Enzyme: EC 2.2.1.15: 6-deoxy-6-sulfo-D-fructose transketolase.
MetaCyc pathways: sulfoquinovose degradation V
Protein in Clostridium sp. MSTE9: studied in [Liu 2021]
Names used in Clostridium sp. MSTE9: sqwGH [Liu 2021]

References:
[Liu 2021] Liu, J.; Wei, Y.; Ma, K.; An, J.; Liu, X.; Liu, Y.; Ang, E.; Zhao, H.; Zhang, Y. Mechanistically diverse pathways for sulfoquinovose degradation in bacteria (2021), ACS Catal., 11, 14740-14750 .